isophthalyl-CoA (cpd38464) in ModelSEED biochemistry

formula C29H35N7O19P3S, charge -5; SMILES CC(C)(COP(=O)([O-])OP(=O)([O-])OC[C@H]1O[C@@H](n2cnc3c(N)ncnc32)[C@H](O)[C@@H]1OP(=O)([O-])[O-])[C@@H](O)C(=O)NCCC(=O)NCCSC(=O)c1cccc(C(=O)[O-])c1; InChIKey ADQGBGKUUIGXEU-TYHXJLICSA-I

MetaCyc CPD-22372; ChEBI 143791

Formed in:
- ATP + CoA + isophthalate <=> PPi + AMP + isophthalyl-CoA (rxn55098)
Consumed in:
- H+ + isophthalyl-CoA <=> CO2 + Benzoyl-CoA (rxn55099)